Olfr672 (MGI:MGI:3030506)
Organism: Mus musculus
Type: Gene Ontology causal activity model

Annotated activities:
- Or52e15 acts causally upstream of or within sensory perception of smell [PMID 14611657]
- Or52e15 acts causally upstream of or within G protein-coupled receptor signaling pathway [PMID 14611657]
- Or52e15 has olfactory receptor activity [PMID 14611657]
Other statements:
- Or52e15 (located in membrane) [PMID 14611657]